Pathway figure: (Abstract P2)
Paper: 31st Annual Meeting and Associated Programs of the Society for Immunotherapy of Cancer (SITC 2016): part one. Andreas Lundqvist, et al. J Immunother Cancer. 2016;4(Suppl 1):1-106. PMC5123387, F24
Possible Homo sapiens genes, matched automatically to the figure's text: TGFA, RHO, TEF

Caption: (Abstract P2). (i, ii) Under pathological conditions such as cancer, TGF-β production by tumor cells binds to cognate receptors on T cell surfaces and triggers signaling events that lead to Foxp3 expression and induced Treg cell development. (iii-iv) Signaling via the TGF-β non-canonical Akt-hnRNP E1-axis leads to post-transcriptional moesin expression. The TGF-β signaling pathway, Rho kinase and/or Phosphatidylinositol 4,5-bisphosphate[PtdIns(4,5)P2] pathways, lead to phosphorylation/activation of moesin and aids moesin binding to the F-actin. (v-viii) Moesin-F-acting binding may promote internalization of TGF-β receptors possibly via early endosomes which feeds forward to promote optimal TGF-β signaling leading to efficient Foxp3 induction and iTreg cell differentiation. (ix) Moesin may also promote efficient recycling of TGF-β receptors to maintain the abundance of TβRII on the cell surface. (x) Differentiated induced Treg cells then suppress the proliferation of other immune cells such as cytotoxic T lymphocytes and effector T (Teff) cells to limit anti-tumor responses and promote tumor progression
